Integrated model of the GCN2-mediated stress response pathway in fungi
The protein kinases family in fungi: adaptability, virulence and conservation between species. Emanoelle La Santrer, et al. Front Microbiol. 2025;16(NA). PMC12394161, F4

Integrated model of the GCN2-mediated stress response pathway in fungi. This diagram illustrates the cascade of molecular events triggered by amino acid starvation, including the activation of GCN2 by uncharged tRNA, phosphorylation of eIF2α at serine 51, inhibition of eIF2B, and the resulting selective translation of stress-responsive mRNAs such as GCN4. This pathway was constructed based on mechanistic insights from multiple authors (Hinnebusch, 2011; Masson, 2019; Castilho et al., 2014; Hinnebusch, 2005; Bou-Nader et al., 2024; Evelyn and Hinnebusch, 2000; Sattlegger and Hinnebusch, 2005; Teske et al., 2011)

Possible Homo sapiens genes, matched automatically to the figure's text: MT-TA, EIF2A, ELF2
